ITGA7+ITGB1
Organism: Homo sapiens
Identifier: complex of P05556_Q13683

Regulation collected from pathway and interaction resources:
- CIB2 (Calcium and integrin-binding family member 2) activates ITGA7+ITGB1 [SIGNOR; PMID 35408910]
- LAMA1 (Laminin subunit alpha-1) acts on ITGA7+ITGB1 [CellChatDB, HPMR; PMID 11278916]
- LAMA1+LAMB1+LAMC1 complex activates ITGA7+ITGB1 [SIGNOR; PMID 1839357]
- LAMA2 (Laminin subunit alpha-2) acts on ITGA7+ITGB1 [CellChatDB, HPMR; PMID 11278916]
- TGFBI (Transforming growth factor-beta-induced protein ig-h3) activates ITGA7+ITGB1 [SIGNOR; PMID 26387839]
- TNC (Tenascin) acts on ITGA7+ITGB1 [ICELLNET; PMID 14715956]
- Signalling regulators without a cited paper, each acts on ITGA7+ITGB1: LAMA3, LAMA4, LAMA5, LAMB1, LAMB2, LAMB3, LAMC2, LAMC3 [CellChatDB]; LAMC1 [CellChatDB, CellPhoneDB]

Intercellular roles and location: adhesion, cell adhesion, cell surface, cell surface ligand, extracellular, intracellular, matrix adhesion, plasma membrane, plasma membrane transmembrane, receptor, transmembrane